E3 ubiquitin ligase: AIP2 (RING/U-box superfamily protein)
Species: Arabidopsis thaliana
Database: UbiBrowser, known E3 ligase substrates
Description: E3 family: RING

Substrates (2):
- AIP2 (RING/U-box superfamily protein): PMID 22199232
- ABI3 (AP2/B3-like transcriptional factor family protein): PMID 22199232
